Pathway figure: MUC1 facilitates metabolomic reprogramming in triple-negative breast cancer
Paper: MUC1 facilitates metabolomic reprogramming in triple-negative breast cancer. Gennifer Goode, et al. PLoS One. 2017;12(5):e0176820. PMC5413086, F3

Caption: Representation of (A) Glutamine and glutamate metabolism and (B) Nitrogen metabolism pathways differentially altered by MUC1 expression. Orange boxes indicate the KEGG metabolites altered by MUC1 expression. Blue represents the KEGG metabolite compound numbers in the same pathway that are not significantly altered.
